A pathway in Saccharomyces cerevisiae.

Steps of the pathway (the order is not curated; it follows the arrows of the diagram):
1. 1-phosphatidyl-1D-myo-inositol 4,5-bisphosphate + H₂O is converted to (inositol 1,4,5-trisphosphate, 1,2-diacyl-sn-glycerol) + H⁺ (catalysed by PLC1)
2. phosphatidylcholine + H₂O is converted to 1,2-diacyl-sn-glycerol + (phosphocholine, H⁺) (catalysed by ISC1)
3. phosphatidylcholine + H₂O is converted to 1,2-diacyl-sn-glycerol 3-phosphate + (choline, H⁺) (catalysed by SPO14)

Gene products (3): PLC1, ISC1, SPO14

Small molecules: 1-phosphatidyl-1D-myo-inositol 4,5-bisphosphate (PubChem-compound 24742074), H⁺ (ChEBI 15378), inositol 1,4,5-trisphosphate (ChEBI 203600), H₂O (ChEBI 15377), 1,2-diacyl-sn-glycerol (ChEBI 17815), phosphatidylcholine (ChEBI 16110), phosphocholine (ChEBI 295975), 1,2-diacyl-sn-glycerol 3-phosphate (ChEBI 29089), choline (ChEBI 15354)

This is the pathway: Phospholipids degradation
Organism: Saccharomyces cerevisiae. WikiPathways WP71.
Classified as: classic metabolic pathway; glycerophospholipid metabolic pathway

In addition to being a primary structural components of cell membranes, phospholipids may also be thought of as a reservoir of signaling molecules. Hydrolysis of phosphatidylinositol 4,5-biphosphate (PIP2) by phospholipase C, for instance, generates the signaling molecules inositol triphosphate (IP3) and diacylglycerol (DAG). S. cerevisiae catalyzes this reaction via Plc1p, a phosphatidylinositol-specific phospholipase C involved in a variety of biological processes including nutrient sensing and filamentous growth. On the other hand, degradation of phosphatidylcholine (PC) by phospholipase D (Spo14p) yields phosphatidic acid and choline; this activity generates PA required for sporulation in S. cerevisiae. A phospholipase C specific for PC has yet to be identified in S. cerevisiae, however PC may also serve as substrate for phospholipases B (Plb1-3p and Nte1p), which hydrolyze PC to yield glycerophosphocholine (GPC) and two fatty acids. Both phospholipases B and D are thought to mediate PC turnover in yeast, and phospholipase B (as Plb1p) has also been implicated in acyl chain remodeling.

Source: yeastgenome.org

References:
- phospholipids degradation YeastPathways. URL https://pathway.yeastgenome.org/YEAST/NEW-IMAGE?type=PATHWAY&object=LIPASYN-PWY-1
- de Kroon AI et al. (2013) Checks and balances in membrane phospholipid class and acyl chain homeostasis, the yeast perspective. Prog Lipid Res. PMID 23631861
- Henry SA et al. (2012) Metabolism and regulation of glycerolipids in the yeast Saccharomyces cerevisiae. Genetics. PMID 22345606
- Rebecchi MJ et al. (2000) Structure, function, and control of phosphoinositide-specific phospholipase C. Physiol Rev. PMID 11015615
- Rudge SA et al. (2004) Roles of phosphoinositides and of Spo14p (phospholipase D)-generated phosphatidic acidduring yeast sporulation. Mol Biol Cell. PMID 14528019
- Sawai H et al. (2000) Identification of ISC1 (YER019w) as inositol phosphosphingolipid phospholipase C in Saccharomyces cerevisiae. J Biol Chem. PMID 11006294